Organism: Mus musculus
Source: CORUM
Cell line: COS cells
Purification: anti tag coimmunoprecipitation
Reference: PMID 16054032

Subunits (3):
- Foxo4 (forkhead box O4): Forkhead box protein O4
- Myocd (myocardin): Myocardin 
- Srf (serum response factor): Serum response factor

Complex: Foxo4-Srf-Myocd complex
The authors conclude that signal-dependent interaction of Foxo4 with myocardin couples extracellular signals with the transcriptional program for SMC differentiation.
Functions: regulation of RNA biosynthetic process; regulation of transcription, DNA-templated; smooth muscle tissue development
